Regulon: CzcR1 regulon
Species: Lactobacillus delbrueckii subsp. bulgaricus ATCC BAA-365
Database: RegPrecise 3
Biological process: Zinc resistance; Cobalt resistance; Cadmium resistance
Regulator family: ArsR
Regulator locus tag: LBUL_1221
Regulog: CzcR1 - Lactobacillaceae
Regulator type: Transcription factor
Regulation mode: repressor
Size: 2 genes in 2 operons
Method: comparative genomics reconstruction; positions are relative to the first gene's start codon

Regulated operons:
Operon czcR1
  Sites: ATATATCATTTTTGGTATAT at -88 (score 6.4); ATATTACAAAAATAATATAC at -51 (score 5)
  czcR1 (LBUL_1221): Cobalt-zinc-cadmium resistance transcriptional regulator CzcR1, ArsR family
Operon czcD
  Sites: GTATATTATTTTTGTAATAT at -113 (score 5); ATATACCAAAAATGATATAT at -76 (score 6.4)
  czcD (LBUL_1220): Cobalt-zinc-cadmium resistance protein CzcD
